2,3,4,7,9-pentahydroxy-6-methyl-1H-phenalen-1-one (cpd38300) in ModelSEED biochemistry

formula C14H10O6, charge 0; SMILES C=c1cc(O)c2c(O)c(O)c(O)c3c(O)cc(O)c1c32; InChIKey NRXSBPDVBPLDQL-UHFFFAOYSA-N

Synonyms: 2,4,7,9-tetrahydroxy-6-methyl-1-oxo-1H-phenalen-3-olate

ChEBI 142788

Formed in:
- NADPH + O2 + 2 H+ + 3,6,7,9-tetrahydroxy-3-methyl-2,3-dihydro-1H-naphtho[2,1-b]pyran-1-one => 2 H2O + NADP + 2,3,4,7,9-pentahydroxy-6-methyl-1H-phenalen-1-one (rxn48836)
Consumed in:
- DMAPP + 2,3,4,7,9-pentahydroxy-6-methyl-1H-phenalen-1-one <=> PPi + H+ + 2,4,7,9-tetrahydroxy-6-methyl-8-(2-methylbut-3-en-2-yl)-1-oxo-1H-phenalen-3-ol (rxn55302)